Piracetam
Mus musculus, Comparative Toxicogenomics Database, MeSH D010889

Piracetam results in decreased activity of protein:
- Ache (PMID 16946593)

Interactions in context:
- Piracetam inhibits the reaction [Scopolamine results in increased activity of ACHE protein] (PMID 27717698)
- Piracetam inhibits the reaction [Scopolamine results in increased activity of CAT protein] (PMID 27717698)

Effects on cell and tissue processes:
- Piracetam inhibits the reaction [Scopolamine results in increased glutathione biosynthetic process], in Cerebral Cortex (PMID 27717698)
- Piracetam inhibits the reaction [Scopolamine results in increased glutathione biosynthetic process], in Hippocampus (PMID 27717698)
- Piracetam inhibits the reaction [Scopolamine results in increased lipid catabolic process], in Cerebral Cortex (PMID 27717698)
- Piracetam inhibits the reaction [Scopolamine results in increased lipid catabolic process], in Hippocampus (PMID 27717698)
